Folate Metabolism in an organism that the file does not name
Subsystem of OptFlux repository model iTT548, a genome-scale metabolic model of an organism that the file does not name. It holds 9 reactions and 8 genes.

1. adenosine nucleotides de novo biosynthesis
   Adenosine 5'-triphosphate (ATP) + Flavin mononucleotide (FMN) → Deoxyadenosine 5'-triphosphate (dATP) + Water + Reduced FMN (FMNH2)  (cytoplasm)

2. 5-Formyltetrahydrofolate cyclo-ligase (ADP-forming), EC 6.3.3.2
   Adenosine 5'-triphosphate (ATP) + 5-Formyltetrahydrofolate ⇌ Adenosine 5'-diphosphate (ADP) + Orthophosphate + 5,10-Methenyltetrahydrofolate  (cytoplasm)
   Genes: TTC1247 or TTC1803

3. Formate:tetrahydrofolate ligase (ADP-forming), EC 6.3.4.3
   Adenosine 5'-triphosphate (ATP) + 5,6,7,8-Tetrahydrofolate + Formate ⇌ Adenosine 5'-diphosphate (ADP) + Orthophosphate + 10-Formyltetrahydrofolate  (cytoplasm)
   Genes: TTC1707

4. 10-Formyltetrahydrofolate amidohydrolase, EC 3.5.1.10
   Water + 10-Formyltetrahydrofolate → Hydron + 5,6,7,8-Tetrahydrofolate + Formate  (cytoplasm)
   Genes: TTC0957

5. 5,10-Methenyltetrahydrofolate 5-hydrolase (decyclizing), EC 3.5.4.9
   Hydron + 10-Formyltetrahydrofolate ⇌ Water + 5,10-Methenyltetrahydrofolate  (cytoplasm)
   Genes: TTC0755

6. 5,10-methylenetetrahydrofolate:NADP+ oxidoreductase, EC 1.5.1.5
   Nicotinamide adenine dinucleotide (NADH) + 5,10-Methenyltetrahydrofolate ⇌ Nicotinamide adenine dinucleotide (NAD) + 5,10-Methylenetetrahydrofolate  (cytoplasm)
   Genes: TTC0755

7. 5-methyltetrahydrofolate:NADP+ oxidoreductase, EC 1.5.1.20
   2 Hydron + Reduced nicotinamide adenine dinucleotide phosphate (NADPH) + 5,10-Methylenetetrahydrofolate → Nicotinamide adenine dinucleotide phosphate (NADP) + 5-Methyltetrahydrofolate  (cytoplasm)
   Genes: TTC1656

8. 5-methyltetrahydrofolate:NAD+ oxidoreductase, EC 1.5.1.20
   2 Hydron + Nicotinamide adenine dinucleotide (NADH) + 5,10-Methylenetetrahydrofolate → Nicotinamide adenine dinucleotide (NAD) + 5-Methyltetrahydrofolate  (cytoplasm)
   Genes: TTC1656

9. glycine synthase, EC 1.4.4.2
   Glycine + Nicotinamide adenine dinucleotide (NAD) + 5,6,7,8-Tetrahydrofolate → Hydron + Nicotinamide adenine dinucleotide (NADH) + Carbon dioxide + Ammonia + 5,10-Methylenetetrahydrofolate  (cytoplasm)
   Genes: TTC0150 and TTC0151

Genes: TTC1707, TTC0957, TTC0755, TTC0150, TTC0151, TTC1247, TTC1803, TTC1656